5-Formylcytosine in DNA
KEGG compound C22620

Reactions
* 5-Hydroxymethylcytosine in DNA + 2-Oxoglutarate + Oxygen <=> 5-Formylcytosine in DNA + Succinate + CO2 + H2O (R13108, EC 1.14.11.80)
* 5-Formylcytosine in DNA + 2-Oxoglutarate + Oxygen <=> 5-Carboxycytosine in DNA + Succinate + CO2 (R13109, EC 1.14.11.80)
